MNXR137314: 3-ketoacyl-CoA thiolase, peroxisomal

Reaction: 3-keto-dodecanoyl-CoA + CoA = decanoyl-CoA + acetyl-CoA
Not balanced or not checked.

The same reaction in each source database:
- ModelSEED rxn13053 (3-ketoacyl-CoA thiolase, peroxisomal; 3-ketoacyl-CoA thiolase; POT1_4): CoA + 3-keto-dodecanoyl-CoA = Acetyl-CoA + Decanoyl-CoA
